# SLC18 family of vesicular amine transporters
Organism: Homo sapiens
Source: scConnect, family

Members (4):
1. SLC18A1, SLC18A2, SLC18A3, SLC18B1